Reaction: H2O + p-Nitrophenyl valerate <-> Pentanoate + p-Nitrophenol (SABIO-RK)

Escherichia coli: Carboxylic ester hydrolases (EC 3.1.1), aes (P23872). Source: An esterase from Escherichia coli with a sequence similarity to hormone-sensitive lipase (PMID 9576853).
  - p-Nitrophenyl valerate + H2O => Pentanoate + p-Nitrophenol; rate law Michaelis-Menten; recombinant; pH 7.1, 25 °C; Km(p-Nitrophenyl valerate) 0.00026 M, kcat/Km(p-Nitrophenyl valerate) 7.88e+04 M^-1 s^-1, kcat 20.5 s^-1
Homo sapiens: carboxylesterase (EC 3.1.1.1).
  - H2O + p-Nitrophenyl valerate => p-Nitrophenol + Pentanoate; rate law Competitive inhibition; recombinant; pH 7.4, 37 °C; concentration(2-Chloro-3,4-dimethoxybenzil) 1e-09 to 0.0001 M, Ki(2-Chloro-3,4-dimethoxybenzil) 1.13e-06 ± 2.4e-07 M, concentration(p-Nitrophenyl valerate) 0.0005 M
  - p-Nitrophenyl valerate + H2O => Pentanoate + p-Nitrophenol; rate law Competitive inhibition; recombinant; pH 7.4, 37 °C; Ki(2-Chloro-3,4-dimethoxybenzil) 1e-08 ± 0 M, concentration(p-Nitrophenyl valerate) 0.0005 M, concentration(2-Chloro-3,4-dimethoxybenzil) 1e-09 to 0.0001 M
Homo sapiens: carboxylesterase (EC 3.1.1.1), CES1 (P23141). Source: Human monocyte carboxylesterase. Purification and kinetics (PMID 2246262).
  - p-Nitrophenyl valerate + H2O => p-Nitrophenol + Pentanoate; tissue monocyte; recombinant; pH 7.2, 25 °C; Vmax 0.00013 katal g^-1, Km(p-Nitrophenyl valerate) 0.000125 M
Lactobacillus casei: carboxylesterase (EC 3.1.1.1), Q8KT44. Source: Intracellular esterase from Lactobacillus casei LILA: nucleotide sequencing, purification, and characterization (PMID 12741535).
  - p-Nitrophenyl valerate + H2O => Pentanoate + p-Nitrophenol; recombinant; pH 5.5, 25 °C; Km(p-Nitrophenyl valerate) 0.00012 M, Vmax 0.0004333 mol s^-1 g^-1, concentration(p-Nitrophenyl valerate) 3.9e-06 to 0.004 M, Vmax/Km(p-Nitrophenyl valerate) 3.667 l g^-1 s^-1, concentration(unknown compound) 0.00017 to 0.0022 mg/ml
Lactobacillus casei: arylesterase (EC 3.1.1.2), Q7WZT5. Source: Nucleotide sequencing, purification, and biochemical properties of an arylesterase from Lactobacillus casei LILA (PMID 12939078).
  - H2O + p-Nitrophenyl valerate => Pentanoate + p-Nitrophenol; recombinant; pH 7.5, 35 °C; concentration(p-Nitrophenyl valerate) 3.9e-06 to 0.004 M, Vmax 0.0002333 mol s^-1 g^-1, Km(p-Nitrophenyl valerate) 6.3e-05 M, Vmax/Km(p-Nitrophenyl valerate) 3.667 l g^-1 s^-1, concentration(unknown compound) 6.4e-05 to 0.003 mg/ml
Lactobacillus helveticus: arylesterase (EC 3.1.1.2), estA (Q9LAH7). Source: Nucleotide sequencing, purification, and biochemical properties of an arylesterase from Lactobacillus casei LILA (PMID 12939078).
  - H2O + p-Nitrophenyl valerate => Pentanoate + p-Nitrophenol; recombinant; pH 7.5, 30 °C; Km(p-Nitrophenyl valerate) 0.00015 M, concentration(unknown compound) 6.4e-05 to 0.003 mg/ml, Vmax 0.0001267 mol s^-1 g^-1, concentration(p-Nitrophenyl valerate) 3.9e-06 to 0.004 M, Vmax/Km(p-Nitrophenyl valerate) 0.8667 l g^-1 s^-1
Lactococcus lactis subsp. cremoris: carboxylesterase (EC 3.1.1.1), estA (A2RMI9). Source: Intracellular esterase from Lactobacillus casei LILA: nucleotide sequencing, purification, and characterization (PMID 12741535).
  - H2O + p-Nitrophenyl valerate => p-Nitrophenol + Pentanoate; recombinant; pH 7.5, 30 °C; Vmax 0.00065 mol s^-1 g^-1, concentration(unknown compound) 0.00017 to 0.0022 mg/ml, concentration(p-Nitrophenyl valerate) 3.9e-06 to 0.004 M, Km(p-Nitrophenyl valerate) 7.9e-05 M, Vmax/Km(p-Nitrophenyl valerate) 8.167 l g^-1 s^-1